Reaction: UDP-D-galacturonate + Pyridylaminated-oligogalacturonic acid <-> UDP + Pyridylaminated-oligogalacturonic acid (SABIO-RK)

Petunia axillaris: polygalacturonate 4-alpha-galacturonosyltransferase (EC 2.4.1.43). Source: Successive glycosyltransfer activity and enzymatic characterization of pectic polygalacturonate 4-alpha-galacturonosyltransferase solubilized from pollen tubes of Petunia axillaris using pyridylaminated oligogalacturonates as substrates (PMID 12226516).
  - Pyridylaminated-oligogalacturonic acid + UDP-D-galacturonate => Pyridylaminated-oligogalacturonic acid + UDP; tissue pollen tube; cofactor Mn2+; pH 7.3, 28 °C; Km(Pyridylaminated-oligogalacturonic acid) 4.4e-05 M, concentration(UDP-D-galacturonate) 0.001 M, concentration(Mn2+) 0.005 M, concentration(unknown compound) 2.833e-09 katal l^-1, concentration(Pyridylaminated-oligogalacturonic acid) 8e-06 to 8e-05 M, Vmax 2e-09 mol s^-1 g^-1
  - Pyridylaminated-oligogalacturonic acid + UDP-D-galacturonate => Pyridylaminated-oligogalacturonic acid + UDP; tissue pollen tube; cofactor Mn2+; pH 7.3, 28 °C; Vmax 4e-09 mol s^-1 g^-1, concentration(Pyridylaminated-oligogalacturonic acid) 3e-06 to 5.95e-05 M, concentration(unknown compound) 6.667e-10 katal l^-1, Km(Pyridylaminated-oligogalacturonic acid) 1.3e-05 M, concentration(Mn2+) 0.005 M, concentration(UDP-D-galacturonate) 0.001 M
  - Pyridylaminated-oligogalacturonic acid + UDP-D-galacturonate => UDP + Pyridylaminated-oligogalacturonic acid; tissue pollen tube; cofactor Mn2+; pH 7.3, 28 °C; Km(Pyridylaminated-oligogalacturonic acid) 1.1e-05 M, concentration(unknown compound) 1e-10 katal l^-1, concentration(Mn2+) 0.005 M, concentration(UDP-D-galacturonate) 0.001 M, Vmax 1.067e-08 mol s^-1 g^-1, concentration(Pyridylaminated-oligogalacturonic acid) 1.8e-06 to 2.2e-05 M
  - Pyridylaminated-oligogalacturonic acid + UDP-D-galacturonate => UDP + Pyridylaminated-oligogalacturonic acid; tissue pollen tube; cofactor Mn2+; pH 7.3, 28 °C; Vmax 8e-09 mol s^-1 g^-1, concentration(unknown compound) 6.667e-10 katal l^-1, concentration(Pyridylaminated-oligogalacturonic acid) 0.212 M, concentration(UDP-D-galacturonate) 1.08e-05 to 0.0011 M, Km(UDP-D-galacturonate) 0.00017 M, concentration(Mn2+) 0.005 M